Data on one enzyme class from the literature (BRENDA) (part 5 of 11)
Reaction: guanosine 3',5'-cyclic phosphate + H2O = GMP

Inhibitors (-) (continued):
- sildenafil; Homo sapiens, Rattus norvegicus, Drosophila melanogaster, Mus musculus, Bos taurus [Lin 2000, Sopory 2003, Zhang 2004, Belmonte 2005, Mancina 2005, Waldkirch 2005, Knight 2007, Zoraghi 2007, Day 2008, Eros 2008, Wang 2008, Goncalves 2009, Chen 2009, Tsertsvadze 2009, Taylor 2009, Cortes-Gonzalez 2009, Murthy 2008b, Schaefer 2009, Kato 2009, Laties 2009, Barren 2009, Korkmaz 2009, Sejima 2009, Koehler 2009, Speranza 2009]
- sildenafil; further papers [Iseri 2009, Botha 2009, Okuyucu 2009, Zou 2008, Al-Shaiji 2009, Tosi 2011, Guo 2015, Kay?k 2017]
- sildenafil (0.0000017 mM, 50% inhibition); Canis lupus familiaris [Wang 2001]
- sildenafil (0.000003 mM, 50% inhibition); Oryctolagus cuniculus [Wang 2001]
- sildenafil (0.0000035 mM, 50% inhibition); Mus musculus [Giordano 2001]
- sildenafil (0.0000036 mM, 50% inhibition); Homo sapiens [Wang 2001]
- sildenafil (0.01 mM sildenafil inhibits 84% and 68% of the activity measured in detergent-resistant membranes and detergent-soluble fractions, respectively; 0.01 mM sildenafil inhibits 84% and 68% of the activity measured in detergent-resistant membranes and detergent-soluble fractions, respectively); Sus scrofa [Sasseville 2008]
- sildenafil (0.011 mM, 50% inhibition of PDE9A5, 0.008 mM, 50% inhibition of PDE9A1); Homo sapiens [Wang 2003]
- sildenafil (70% inhibition at 100 nM); Homo sapiens [Maschi 2008]
- sildenafil (IC50: 0.005 mM); Strongylocentrotus purpuratus [Su 2006]
- sildenafil (IC50: 0.056 mM); Plasmodium falciparum [Yuasa 2005]
- sildenafil (IC50: 3.6 nM); Canis lupus familiaris [Mochida 2004]
- sildenafil (IC50: 3.7 nM); Bos taurus [Blount 2004]
- sildenafil (IC50: 3.7 nM, 1000fold selectivity for PDE5A1 compared to PDE11A4. This drug (PDE5 inhibitor in treatment of erectile dysfunction) is very unlikely to crossreact with PDE11A4 in patients taking the prescribed dosage of this medication); Homo sapiens [Weeks 2005]
- sildenafil (IC50: 49 nM, PDE6); Bos taurus [Bischoff 2004]
- sildenafil (IC50: 7.8 nM); Oryctolagus cuniculus [Mancina 2005]
- sildenafil (IC50: 8.5 nM, PDE5; IC50: above 10000 nM, PDE9); Homo sapiens [Bischoff 2004]
- sildenafil (IC50: IC50: 0.000025 mM); Drosophila melanogaster [Day 2005]
- sildenafil (PDE5 inhibitor); Rattus norvegicus [Gotshall 2009]
- sildenafil (UK-92,480, trade name Viagra); Rattus norvegicus [Dadvar 2009]
- sildenafil (a PDE5 inhibitor, reduces phenylephrine-induced maximal contraction similarly in angiotensin II and control rats); Rattus norvegicus [Giachini 2011]
- sildenafil (binding to the active site); Homo sapiens [Lin 2006]
- sildenafil (blocking of 70% of total cGMP hydrolizing activity); Homo sapiens, Rattus norvegicus [Filippi 2007]
- sildenafil (commercial name Viagra); Rattus norvegicus [Toque 2009]
- sildenafil (high sensitivity of PDE5 for sildenafil can be obtained through cGMP-induced activation of PDE or through cGMP-independent modulation of PDE5 in the nonactivated state); Homo sapiens [Rybalkina 2010]
- sildenafil (inhibition significantly increases contractility in hypertrophied myocardium); Rattus norvegicus [Nagendran 2007]
- sildenafil (nerve-induced relaxation of urethral preparations are enhanced at low concentrations of sildenafil, with direct smooth muscle-relaxant actions of the inhibitors at high concentrations); Sus scrofa [Werkstroem 2006]
- sildenafil (pharmacologic inhibition of PDE5 in uterus blunts myometrical contractility during active labor without a significant cardiovascular effect. Potential role for sildenafil as an adjunct for the treatment of preterm labor); Rattus norvegicus [Buhimschi 2004]
- sildenafil (potent PDE5 inhibitor); Mus musculus [Heikaus 2008]
- sildenafil (potent competitive inhibitor of phosphodiesterase 5); Homo sapiens [Tollefson 2010]
- sildenafil (potent inhibitor of phosphodiesterase-5); Mus musculus [Das 2008]
- sildenafil (preincubation with cGMP increases catalytic activity for cGMP degradation, but also for binding of inhibitor); Bos taurus [Blount 2007]
- sildenafil (selective PDE5 inhibitor); Rattus norvegicus [Sun 2010]
- sildenafil (specific PDE5 inhibitor); Rattus norvegicus [Li 2009]
- sildenafil citrate (inhibition of PDE5 activity in the intestine, which might occur during sildenafil citrate ingestion, could result in a transitory diarrhoe); Homo sapiens [Sopory 2004]
- SLx-2101 (inhibits excellent potency both ex vivo and in vivo); Homo sapiens [Gur 2008]
- sodium deoxycholate; Strongylocentrotus purpuratus [Utarabhand 1993]
- T-1032 (IC50: 0.041 mM); Strongylocentrotus purpuratus [Su 2006]
- T0156 (selective phosphodiesterase type 5 inhibitor); Rattus norvegicus [Liu 2008]
- tadalafil; Homo sapiens, Rattus norvegicus, Mus musculus [Mancina 2005, Zoraghi 2007, Chen 2009, Tsertsvadze 2009, Taylor 2009, Murthy 2008b, Dadvar 2009, Laties 2009, Korkmaz 2009, Sejima 2009, Koehler 2009, Speranza 2009, Okuyucu 2009, Zou 2008, Al-Shaiji 2009]
- tadalafil (IC50: 1.8 nM); Bos taurus [Blount 2004]
- tadalafil (IC50: 1.8 nM, 40fold selectivity for PDE5A1 compared to PDE11A4. This drug (PDE5 inhibitor in treatment of erectile dysfunction) is very unlikely to crossreact with PDE11A4 in patients taking the prescribed dosage of this medication); Homo sapiens [Weeks 2005]
- tadalafil (IC50: 9.4 nM, PDE5; IC50: above 10000 nM, PDE9); Homo sapiens [Bischoff 2004]
- tadalafil (blocking of 70% of total cGMP hydrolizing activity); Homo sapiens, Rattus norvegicus [Filippi 2007]
- tadalafil (cGMP modestly but significantly increases the affinity of PDE5 for tadalafil by 1.7fold); Bos taurus, Homo sapiens [Reingruber 2008]
- tadalafil (commercial name Cialis); Rattus norvegicus [Toque 2009]
- tadalafil (nerve-induced relaxation of urethral preparations are enhanced at low concentrations of tadalafil, with direct smooth muscle-relaxant actions of the inhibitors at high concentrations); Sus scrofa [Werkstroem 2006]
- tadalafil (potent PDE5 inhibitor); Mus musculus [Heikaus 2008]
- tadalafil (preincubation with cGMP increases catalytic activity for cGMP degradation, but also for binding of inhibitor); Bos taurus [Blount 2007]
- theophylline; Cavia porcellus, Bombyx mori, Bos taurus [Methven 1980, Morishima 1975, Thomas 1990]
- trans-4-([2-[(3-chloro-4-methoxyphenyl)carbamoyl]-4-cyanophenyl]carbamoyl)cyclohexanecarboxylic acid; Homo sapiens [Eros 2008]
- Triton X-100; Strongylocentrotus purpuratus [Utarabhand 1993]
- udenafil (DA-8159 or Zydena, potent PDE5 inhibitor); Homo sapiens [Gur 2008]
- udenafil (trade name Zydena, a PDE5 inhibitor developed as a medical treatment for erectile dysfunction); Homo sapiens [Kim 2009]
- UK-369,003 (i.e. 1-[6-ethoxy-5-[3-ethyl-6,7-dihydro-2-(2-methoxyethyl)-7-oxo-2H-pyrazolo[4,3-d]pyrimidin-5-yl]-3-pyridyl sulfonyl]-4-ethylpiperazine benzenesulfonate, a potent selective inhibitor of cGMP-specific PDE5 with more than 80fold selectivity for PDE5 over PDE6, more than 3000fold selectivity over PDEs 1-4 and 10, and more than 10000fold selectivity over PDE11); Homo sapiens [Tamimi 2010]
- vardenafil; Homo sapiens, Rattus norvegicus, Mus musculus, Oryctolagus cuniculus [Zoraghi 2007, Rutten 2007, Tsertsvadze 2009, Taylor 2009, Matsumoto 2009, Murthy 2008b, Dadvar 2009, Laties 2009, Korkmaz 2009, Sejima 2009, Koehler 2009, Speranza 2009, Okuyucu 2009, Zou 2008, Donato 2009, Al-Shaiji 2009, Wang 2009, Kay?k 2017]
- vardenafil (IC50: 0.091 nM); Bos taurus [Blount 2004]
- vardenafil (IC50: 0.091 nM, 9300fold selectivity for PDE5A1 compared to PDE11A4. This drug (PDE5 inhibitor in treatment of erectile dysfunction) is very unlikely to crossreact with PDE11A4 in patients taking the prescribed dosage of this medication); Homo sapiens [Weeks 2005]
- vardenafil (IC50: 0.89 nM, PDE5; IC50: 3370 nM, PDE9); Homo sapiens [Bischoff 2004]
- vardenafil (IC50: 11 nM, PDE6); Bos taurus [Bischoff 2004]
- vardenafil (blocking of 70% of total cGMP hydrolizing activity. Blocking of enzyme with vardenafil increases the antiproliferative and relaxant effect of sodium nitroprusside on cells, which is almost ineffective in presence of active enzyme); Homo sapiens, Rattus norvegicus [Filippi 2007]
- vardenafil (nerve-induced relaxation of urethral preparations are enhanced at low concentrations of vardenafil, with direct smooth muscle-relaxant actions of the inhibitors at high concentrations); Sus scrofa [Werkstroem 2006]
- vardenafil (potent PDE5 inhibitor); Mus musculus [Heikaus 2008]
- vardenafil (preincubation with cGMP increases catalytic activity for cGMP degradation, but also for binding of inhibitor); Bos taurus [Blount 2007]
- vardenafil (selective inhibitor of phosphodiesterase-5); Rattus norvegicus [Radovits 2009]
- vardenafil (vardenafil inhibits the activity of PDE-5 and results in relaxation of smooth muscle); Homo sapiens [Cheon 2009]
- zaprinast; Mus musculus, Bos taurus, Homo sapiens, Drosophila sp. (in: flies), Rattus norvegicus, Drosophila melanogaster, Sus scrofa, Cavia porcellus [Giorgi 1993, Thomas 1990, Giorgi 1997, Lin 2000, Liu 2002, Day 2006, Zhang 2004, Filippi 2007, Day 2008, Domek-Lopacinska 2008, Eros 2008, Sasseville 2008, Chan 2008, Pifarre 2010, Donato 2009, Clark 2009]
- zaprinast (0.000053 mM, 50% inhibition); Oryctolagus cuniculus [Wang 2001]
- zaprinast (0.0002 mM, 50% inhibition); Canis lupus familiaris [Wang 2001]
- zaprinast (0.0003 mM, 50% inhibition); Homo sapiens [Wang 2001]
- zaprinast (0.00046 mM, 50% inhibition in sham-operated rats); Rattus norvegicus [Ni 2001]
- zaprinast (0.0006 mM, 50% inhibition); Mus musculus [Giordano 2001]
- zaprinast (0.046 mM, 50% inhibition of PDE9A5, 0.043 mM, 50% inhibition of PDE9A1); Homo sapiens [Wang 2003]
- zaprinast (IC50: 0.00065 mM); Drosophila melanogaster [Day 2005]
- zaprinast (IC50: 0.0038 mM for wild-type enzyme and 0.0056 for mutant enzyme G788A); Plasmodium falciparum [Yuasa 2005]
- zaprinast (IC50: 0.24 mM); Strongylocentrotus purpuratus [Su 2006]
- Zn2+ (complete inhibition above 0.1 mM); Canis lupus familiaris [Wang 2001]
- Zn2+ (strong inhibition above 0.01 mM, almost complete inhibition at 0.1 mM); Homo sapiens [Wang 2001]
- Zn2+ (strong inhibition above 0.01 mM, complete inhibition at 0.1 mM); Oryctolagus cuniculus [Wang 2001]

Ki:
- 0.0000026 mM for 8-bromo-1-ethyl-3,7-dihydro-7-[(4-methoxyphenyl)methyl]-3-(2-methylpropyl)-1H-purine-2,6-dione (30°C, pH 7.4, recombinant rod PDE6alphabeta); Homo sapiens [Zhang 2004]
- 0.0000035 mM for E4021 (30°C, pH 7.4, native PDE6); Homo sapiens [Zhang 2004]
- 0.0000036 mM for 8-bromo-1-ethyl-3,7-dihydro-7-[(4-methoxyphenyl)methyl]-3-(2-methylpropyl)-1H-purine-2,6-dione (30°C, pH 7.4, recombinant cone PDE6alpha'); Homo sapiens [Zhang 2004]
- 0.0000045 mM for 1,3-dimethyl-6-(2-propoxy-5-methanesulfonylamidophenyl)pyrazol[3,4d]-pyrimidin-4-(5H)-one (sham-operated rats); Rattus norvegicus [Ni 2001]
- 0.000013 mM for sildenafil (37°C, pH 7.4, recombinant isoenzyme PDE5A3); Homo sapiens [Lin 2000]
- 0.000014 mM for sildenafil (37°C, pH 7.4, recombinant isoenzyme PDE5A2); Homo sapiens [Lin 2000]
- 0.0000173 mM for 5-ethyl-7,8-dihydro-2,7(R)-bis(phenylmethyl)-1H-imidazo[2,1-b]purin-4(5H)-one (30°C, pH 7.4, native PDE6); Homo sapiens [Zhang 2004]
- 0.0000183 mM for 8-bromo-1-ethyl-3,7-dihydro-7-[(4-methoxyphenyl)methyl]-3-(2-methylpropyl)-1H-purine-2,6-dione (30°C, pH 7.4, native PDE6); Homo sapiens [Zhang 2004]
- 0.0000245 mM for sildenafil (30°C, pH 7.4, native PDE6); Homo sapiens [Zhang 2004]
- 0.000025 mM for sildenafil (chimaeric PDE5/6 catalytic domain, pH and temperature not specified in the publication); Bos taurus [Barren 2009]
- 0.000028 mM for sildenafil (37°C, pH 7.4, recombinant isoenzyme PDE5A1); Homo sapiens [Lin 2000]
- 0.000045 mM for 1-(2-chlorophenyl)-6-((2R)-3,3,3-trifluoro-2-methylpropyl)-1,5-dihydro-4H-pyrazolo[3,4-d]pyrimidine-4-one; Homo sapiens [Wunder 2005]
- 0.0000487 mM for 3,7-dihydro-8-[(1-hydroxymethyl)-3-cyclopenten-1-yl]amino-7-[(4-methoxyphenyl)methyl]-1,3-dimethyl-1H-purine-2,6-dione (30°C, pH 7.4, recombinant rod PDE6alphabeta); Homo sapiens [Zhang 2004]
- 0.0000546 mM for 3,7-dihydro-8-[(1-hydroxymethyl)-3-cyclopenten-1-yl]amino-7-[(4-methoxyphenyl)methyl]-1,3-dimethyl-1H-purine-2,6-dione (30°C, pH 7.4, recombinant cone PDE6alpha'); Homo sapiens [Zhang 2004]
- 0.0000936 mM for sildenafil (30°C, pH 7.4, recombinant rod PDE6alphabeta); Homo sapiens [Zhang 2004]
- 0.0000984 mM for sildenafil (30°C, pH 7.4, recombinant cone PDE6alpha'); Homo sapiens [Zhang 2004]
- 0.0001014 mM for E4021 (30°C, pH 7.4, recombinant rod PDE6alphabeta); Homo sapiens [Zhang 2004]
- 0.0001735 mM for E4021 (30°C, pH 7.4, recombinant cone PDE6alpha'); Homo sapiens [Zhang 2004]
- 0.000176 mM for 2-bromo-5-ethyl-7,8-dihydro-1-[(4-hydroxyphenyl)methyl]-7(R)-(phenylmethyl)-1H-imidazo[2,1-b]purin-4(5H)-one (30°C, pH 7.4, native PDE6); Homo sapiens [Zhang 2004]
- 0.0001778 mM for zaprinast (30°C, pH 7.4, native PDE6); Homo sapiens [Zhang 2004]
- 0.00031 mM for zaprinast (sham-operated rats); Rattus norvegicus [Ni 2001]
- 0.0003616 mM for 2-bromo-5-ethyl-7,8-dihydro-1-[(4-hydroxyphenyl)methyl]-7(R)-(phenylmethyl)-1H-imidazo[2,1-b]purin-4(5H)-one (30°C, pH 7.4, recombinant rod PDE6alphabeta); Homo sapiens [Zhang 2004]
- 0.0006608 mM for 2-bromo-5-ethyl-7,8-dihydro-1-[(4-hydroxyphenyl)methyl]-7(R)-(phenylmethyl)-1H-imidazo[2,1-b]purin-4(5H)-one (30°C, pH 7.4, recombinant cone PDE6alpha'); Homo sapiens [Zhang 2004]
- 0.0007215 mM for 3,7-dihydro-8-[(1-hydroxymethyl)-3-cyclopenten-1-yl]amino-7-[(4-methoxyphenyl)methyl]-1,3-dimethyl-1H-purine-2,6-dione (30°C, pH 7.4, native PDE6); Homo sapiens [Zhang 2004]
- 0.0012 mM for 5-(2-propoxyphenyl)-2,3-dihydro-7H-[1,2,3]triazolo[4,5-d]pyrimidin-7-one; Mus musculus [Giorgi 1993]
- 0.001206 mM for 5-ethyl-7,8-dihydro-2,7(R)-bis(phenylmethyl)-1H-imidazo[2,1-b]purin-4(5H)-one (30°C, pH 7.4, recombinant rod PDE6alphabeta); Homo sapiens [Zhang 2004]
- 0.0013 mM for zaprinast (37°C, pH 7.4, recombinant isoenzyme PDE5A2); Homo sapiens [Lin 2000]
- 0.0015 mM for Pgamma-inhibitory peptide (chimaeric PDE5/6 catalytic domain, pH and temperature not specified in the publication); Bos taurus [Barren 2009]
- 0.0016 mM for zaprinast (37°C, pH 7.4, recombinant isoenzyme PDE5A3); Homo sapiens [Lin 2000]
- 0.001605 mM for 5-ethyl-7,8-dihydro-2,7(R)-bis(phenylmethyl)-1H-imidazo[2,1-b]purin-4(5H)-one (30°C, pH 7.4, recombinant cone PDE6alpha'); Homo sapiens [Zhang 2004]
- 0.0029 mM for Pgamma-inhibitory peptide Pgamma63-87 (chimaeric PDE5/6 catalytic domain, pH and temperature not specified in the publication); Bos taurus [Barren 2009]
- 0.0032 mM for zaprinast (37°C, pH 7.4, recombinant isoenzyme PDE5A1); Homo sapiens [Lin 2000]
- 0.0085 mM for 3-isobutyl-1-methylxanthine (chimaeric PDE5/6 catalytic domain, pH and temperature not specified in the publication); Bos taurus [Barren 2009]
- 0.01145 mM for zaprinast (30°C, pH 7.4 cone PDE6alpha'); Homo sapiens [Zhang 2004]
- 0.0121 mM for Pgamma-inhibitory peptide Pgamma70-87 (chimaeric PDE5/6 catalytic domain, pH and temperature not specified in the publication); Bos taurus [Barren 2009]
- 0.01212 mM for 3-isobutyl-1-methylxanthine (30°C, pH 7.4, native PDE6); Homo sapiens [Zhang 2004]
- 0.01438 mM for zaprinast (30°C, pH 7.4 rod PDE6alphabeta); Homo sapiens [Zhang 2004]
- 0.06084 mM for 3-isobutyl-1-methylxanthine (30°C, pH 7.4, recombinant rod PDE6alphabeta); Homo sapiens [Zhang 2004]
- 0.078 mM for cone Pgamma subunit (recombinant human cone PDE6C, pH and temperature not specified in the publication); Homo sapiens [Muradov 2009]
- 0.09485 mM for 3-isobutyl-1-methylxanthine (30°C, pH 7.4, recombinant); Homo sapiens [Zhang 2004]
- 0.105 mM for rod Pgamma subunit (recombinant human cone PDE6AB, pH and temperature not specified in the publication); Homo sapiens [Muradov 2009]
- 0.14 mM for cone Pgamma subunit (recombinant human cone PDE6AB, pH and temperature not specified in the publication); Homo sapiens [Muradov 2009]
- 0.155 mM for rod Pgamma subunit (recombinant human cone PDE6C, pH and temperature not specified in the publication); Homo sapiens [Muradov 2009]
- 1 mM for 3',5'-cAMP; Bombyx mori [Morishima 1975]

Enzyme: EC 3.1.4.35: 3',5'-cyclic-GMP phosphodiesterase.

References:
[Giorgi 1993] Giorgi, M.; Caniglia, C.; Scarsella, G.; Augusti-Tocco, G. Characterization of 3':5' cyclic nucleotide phosphodiesterase activities of mouse neuroblastoma N18TG2 cells (1993), FEBS Lett., 324, 76-80.
[Methven 1980] Methven, P.; Lemon, M.; Bhoola, K. The metabolism of cyclic nucleotides in the guinea-pig pancreas. Cyclic AMP phosphodiesterase and cyclic GMP phosphodiesterase (1980), Biochem. J., 186, 491-498.
[Morishima 1975] Morishima, I. Cylic nucleotide phosphodiesterase in silkworm. Characterization of cyclic GMP phosphodiesterase (1975), Biochim. Biophys. Acta, 410, 310-317.
[Thomas 1990] Thomas, M.K.; Francis, S.H.; Corbin, J.D. Characterization of a purified bovine lung cGMP-binding cGMP phosphodiesterase (1990), J. Biol. Chem., 265, 14964-14970.
[Giorgi 1997] Giorgi, M.; Girodano, D.; Caniglia, C.; Biagioni, S.; Augusti-Tocco, G. Induction of cyclic AMP and cyclic GMP 3¦:5¦-cyclic nucleotide phosphodiesterase activities in neuroblastoma lines under differentiating conditions (1997), Int. J. Dev. Neurosci., 15, 309-319.
[Utarabhand 1993] Utarabhand, P. Partial purification of cyclic guanosine monophosphate phosphodiesterase from sea urchin (Strongylocentrotus purpuratus) sperm (1993), Comp. Biochem. Physiol. B, 104, 577-581.
[Lin 2000] Lin, C.S.; Lau, A.; Tu, R.; Lue, T.F. Expression of three isoforms of cGMP-binding cGMP-specific phosphodiesterase (PDE5) in human penile cavernosum (2000), Biochem. Biophys. Res. Commun., 268, 628-635.
[Giordano 2001] Giordano, D.; De Stefano, M.E.; Citro, G.; Modica, A.; Giorgi, M. Expression of cGMP-binding cGMP-specific phosphodiesterase (PDE5) in mouse tissues and cell lines using an antibody against the enzyme amino-terminal domain (2001), Biochim. Biophys. Acta, 1539, 16-27.
[Liu 2002] Liu, L.; Underwood, T.; Li, H.; Pamukcu, R.; Thompson, W.J. Specific cGMP binding by the cGMP binding domains of cGMP-binding cGMP specific phosphodiesterase (2002), Cell. Signal., 14, 45-51.
[Sopory 2004] Sopory, S.; Kaur, T.; Visweswariah, S.S. The cGMP-binding, cGMP-specific phosphodiesterase (PDE5): intestinal cell expression, regulation and role in fluid secretion (2004), Cell. Signal., 16, 681-692.
[Sopory 2003] Sopory, S.; Balaji, S.; Srinivasan, N.; Visweswariah, S.S. Modeling and mutational analysis of the GAF domain of the cGMP-binding, cGMP-specific phosphodiesterase, PDE5 (2003), FEBS Lett., 539, 161-166.
[Wang 2003] Wang, P.; Wu, P.; Egan, R.W.; Billah, M.M. Identification and characterization of a new human type 9 cGMP-specific phosphodiesterase splice variant (PDE9A5). Differential tissue distribution and subcellular localization of PDE9A variants (2003), Gene, 314, 15-27.
[Ni 2001] Ni, X.P.; Safai, M.; Gardner, D.G.; Humphreys, M.H. Increased cGMP phosphodiesterase activity mediates renal resistance to ANP in rats with bile duct ligation (2001), Kidney Int., 59, 1264-1273.
[Wang 2001] Wang, P.; Wu, P.; Myers, J.G.; Stamford, A.; Egan, R.W.; Billah, M.M. Characterization of human, dog and rabbit corpus cavernosum type 5 phosphodiesterases (2001), Life Sci., 68, 1977-1987.
[Buhimschi 2004] Buhimschi, C.S.; Garfield, R.E.; Weiner, C.P.; Buhimschi, I.A. The presence and function of phosphodiesterase type 5 in the rat myometrium (2004), Am. J. Obstet. Gynecol., 190, 268-274.
[Day 2005] Day, J.P.; Dow, J.A.T.; Houslay, M.D.; Davies, S.A. Cyclic nucleotide phosphodiesterases in Drosophila melanogaster (2005), Biochem. J., 388, 333-342.
[Yuasa 2005] Yuasa, K.; Mi-Ichi, F.; Kobayashi, T.; Yamanouchi, M.; Kotera, J.; Kita, K.; Omori, K. PfPDE1, a novel cGMP-specific phosphodiesterase from the human malaria parasite Plasmodium falciparum (2005), Biochem. J., 392, 221-229.
[Day 2006] Day, J.P.; Houslay, M.D.; Davies, S.A. A novel role for a Drosophila homologue of cGMP-specific phosphodiesterase in the active transport of cGMP (2006), Biochem. J., 393, 481-488.
[Zhang 2004] Zhang, J.; Kuvelkar, R.; Wu, P.; Egan, R.W.; Billah, M.M.; Wang, P. Differential inhibitor sensitivity between human recombinant and native photoreceptor cGMP-phosphodiesterases (PDE6s) (2004), Biochem. Pharmacol., 68, 867-873.
[Mochida 2004] Mochida, H.; Noto, T.; Inoue, H.; Yano, K.; Kikkawa, K. T-0156, a novel phosphodiesterase type 5 inhibitor, and sildenafil have different pharmacological effects on penile tumescence and electroretinogram in dogs (2004), Eur. J. Pharmacol., 485, 283-288.
[Bischoff 2004] Bischoff, E. Potency, selectivity, and consequences of nonselectivity of PDE inhibition (2004), Int. J. Impot. Res., 16, S11-S14.
[Weeks 2005] Weeks, J.L.; Zoraghi, R.; Beasley, A.; Sekhar, K.R.; Francis, S.H.; Corbin, J.D. High biochemical selectivity of tadalafil, sildenafil and vardenafil for human phosphodiesterase 5A1 (PDE5) over PDE11A4 suggests the absence of PDE11A4 cross-reaction in patients (2005), Int. J. Impot. Res., 17, 5-9.
[Belmonte 2005] Belmonte, A.; Ticconi, C.; Dolci, S.; Giorgi, M.; Zicari, A.; Lenzi, A.; Jannini, E.A.; Piccione, E. Regulation of phosphodiesterase 5 expression and activity in human pregnant and non-pregnant myometrial cells by human chorionic gonadotropin (2005), J. Soc. Gynecol. Investig., 12, 570-577.
[Su 2006] Su, Y.H.; Vacquier, V.D. Cyclic GMP-specific phosphodiesterase-5 regulates motility of sea urchin spermatozoa (2006), Mol. Biol. Cell, 17, 114-121.
[Mancina 2005] Mancina, R.; Filippi, S.; Marini, M.; Morelli, A.; Vignozzi, L.; Salonia, A.; Montorsi, F.; Mondaini, N.; Vannelli, G.B.; Donati, S.; Lotti, F.; Forti, G.; Maggi, M. Expression and functional activity of phosphodiesterase type 5 in human and rabbit vas deferens (2005), Mol. Hum. Reprod., 11, 107-115.
[Blount 2004] Blount, M.A.; Beasley, A.; Zoraghi, R.; Sekhar, K.R.; Bessay, E.P.; Francis, S.H.; Corbin, J.D. Binding of tritiated sildenafil, tadalafil, or vardenafil to the phosphodiesterase-5 catalytic site displays potency, specificity, heterogeneity, and cGMP stimulation (2004), Mol. Pharmacol., 66, 144-152.
[Wunder 2005] Wunder, F.; Tersteegen, A.; Rebmann, A.; Erb, C.; Fahrig, T.; Hendrix, M. Characterization of the first potent and selective PDE9 inhibitor using a cGMP reporter cell line (2005), Mol. Pharmacol., 68, 1775-1781.
[Waldkirch 2005] Waldkirch, E.; Uckert, S.; Yildirim, H.; Sohn, M.; Jonas, U.; Stief, C.G.; Andersson, K.E.; Hedlund, P. Cyclic AMP-specific and cyclic GMP-specific phosphodiesterase isoenzymes in human cavernous arteries--immunohistochemical distribution and functional significance (2005), World J. Urol., 23, 405-410.
[Knight 2007] Knight, S.; Snellen, H.; Humphreys, M.; Baylis, C. Increased renal phosphodiesterase-5 activity mediates the blunted natriuretic response to ANP in the pregnant rat (2007), Am. J. Physiol. Renal Physiol., 292, F655-F659.
[Zoraghi 2007] Zoraghi, R.; Francis, S.H.; Corbin, J.D. Critical amino acids in phosphodiesterase-5 catalytic site that provide for high-affinity interaction with cyclic guanosine monophosphate and inhibitors (2007), Biochemistry, 46, 13554-13563.
[Werkstroem 2006] Werkstroem, V.; Svensson, A.; Andersson, K.E.; Hedlund, P. Phosphodiesterase 5 in the female pig and human urethra: morphological and functional aspects (2006), BJU Int., 98, 414-423.
[Nagendran 2007] Nagendran, J.; Archer, S.L.; Soliman, D.; Gurtu, V.; Moudgil, R.; Haromy, A.; St Aubin, C.; Webster, L.; Rebeyka, I.M.; Ross, D.B.; Light, P.E.; Dyck, J.R.; Michelakis, E.D. Phosphodiesterase type 5 is highly expressed in the hypertrophied human right ventricle, and acute inhibition of phosphodiesterase type 5 improves contractility (2007), Circulation, 116, 238-248.
[Lin 2006] Lin, C.S.; Lin, G.; Xin, Z.C.; Lue, T.F. Expression, distribution and regulation of phosphodiesterase 5 (2006), Curr. Pharm. Des., 12, 3439-3457.
[Filippi 2007] Filippi, S.; Morelli, A.; Sandner, P.; Fibbi, B.; Mancina, R.; Marini, M.; Gacci, M.; Vignozzi, L.; Vannelli, G.B.; Carini, M.; Forti, G.; Maggi, M. Characterization and functional role of androgen-dependent PDE5 activity in the bladder (2007), Endocrinology, 148, 1019-1029.
[Rutten 2007] Rutten, K.; Prickaerts, J.; Hendrix, M.; van der Staay, F.J.; Sik, A.; Blokland, A. Time-dependent involvement of cAMP and cGMP in consolidation of object memory: studies using selective phosphodiesterase type 2, 4 and 5 inhibitors (2007), Eur. J. Pharmacol., 558, 107-112.
[Blount 2007] Blount, M.A.; Zoraghi, R.; Bessay, E.P.; Beasley, A.; Francis, S.H.; Corbin, J.D. Conversion of phosphodiesterase-5 (PDE5) catalytic site to higher affinity by PDE5 inhibitors (2007), J. Pharmacol. Exp. Ther., 323, 730-737.
[Day 2008] Day, J.P.; Cleghon, V.; Houslay, M.D.; Davies, S.A. Regulation of a Drosophila melanogaster cGMP-specific phosphodiesterase by prenylation and interaction with a prenyl-binding protein (2008), Biochem. J., 414, 363-374.
[Domek-Lopacinska 2008] Domek-Lopacinska, K.; Strosznajder, J.B. The effect of selective inhibition of cyclic GMP hydrolyzing phosphodiesterases 2 and 5 on learning and memory processes and nitric oxide synthase activity in brain during aging (2008), Brain Res., 1216, 68-77.
[Eros 2008] Eros, D.; Szantai-Kis, C.; Kiss, R.; Keri, G.; Hegymegi-Barakonyi, B.; Koevesdi, I.; Orfi, L. Structure-activity relationships of PDE5 inhibitors (2008), Curr. Med. Chem., 15, 1570-1585.
[Sasseville 2008] Sasseville, M.; Cote, N.; Gagnon, M.C.; Richard, F.J. Up-regulation of 3',5'-cyclic guanosine monophosphate-specific phosphodiesterase in the porcine cumulus-oocyte complex affects steroidogenesis during in vitro maturation (2008), Endocrinology, 149, 5568-5576.
[Wang 2008] Wang, S.; Ning, G.; Chen, X.; Yang, J.; Ouyang, H.; Zhang, H.; Tai, P.; Mu, X.; Zhou, B.; Zhang, M.; Xia, G. PDE5 modulates oocyte spontaneous maturation via cGMP-cAMP but not cGMP-PKG signaling (2008), Front. Biosci., 13, 7087-7095.
[Chan 2008] Chan, A.L.; Huang, H.L.; Chien, H.C.; Chen, C.M.; Lin, C.N.; Ko, W.C. Inhibitory effects of quercetin derivatives on phosphodiesterase isozymes and high-affinity [3H]-rolipram binding in guinea pig tissues (2008), Invest. New Drugs, 26, 417-424.
[Maschi 2008] Maschi, O.; Cero, E.D.; Galli, G.V.; Caruso, D.; Bosisio, E.; DellAgli, M. Inhibition of human cAMP-phosphodiesterase as a mechanism of the spasmolytic effect of Matricaria recutita L (2008), J. Agric. Food Chem., 56, 5015-5020.
[Heikaus 2008] Heikaus, C.C.; Stout, J.R.; Sekharan, M.R.; Eakin, C.M.; Rajagopal, P.; Brzovic, P.S.; Beavo, J.A.; Klevit, R.E. Solution structure of the cGMP binding GAF domain from phosphodiesterase 5: insights into nucleotide specificity, dimerization, and cGMP-dependent conformational change (2008), J. Biol. Chem., 283, 22749-22759.
[Reingruber 2008] Reingruber, J.; Holcman, D. Estimating the rate constant of cyclic GMP hydrolysis by activated phosphodiesterase in photoreceptors (2008), J. Chem. Phys., 129, 145102.
[Goncalves 2009] Goncalves, R.L.; Lugnier, C.; Keravis, T.; Lopes, M.J.; Fantini, F.A.; Schmitt, M.; Cortes, S.F.; Lemos, V.S. The flavonoid dioclein is a selective inhibitor of cyclic nucleotide phosphodiesterase type 1 (PDE1) and a cGMP-dependent protein kinase (PKG) vasorelaxant in human vascular tissue (2009), Eur. J. Pharmacol., 620, 78-83.
[Chen 2009] Chen, C.Y.; Chang, Y.H.; Bau, D.T.; Huang, H.J.; Tsai, F.J.; Tsai, C.H.; Chen, C.Y. Discovery of potent inhibitors for phosphodiesterase 5 by virtual screening and pharmacophore analysis (2009), Acta Pharmacol. Sin., 30, 1186-1194.
[Tsertsvadze 2009] Tsertsvadze, A.; Fink, H.A.; Yazdi, F.; MacDonald, R.; Bella, A.J.; Ansari, M.T.; Garritty, C.; Soares-Weiser, K.; Daniel, R.; Sampson, M.; Fox, S.; Moher, D.; Wilt, T.J. Oral phosphodiesterase-5 inhibitors and hormonal treatments for erectile dysfunction: a systematic review and meta-analysis (2009), Ann. Intern. Med., 151, 650-661.
[Tollefson 2010] Tollefson, M.B.; Acker, B.A.; Jacobsen, E.J.; Hughes, R.O.; Walker, J.K.; Fox, D.N.; Palmer, M.J.; Freeman, S.K.; Yu, Y.; Bond, B.R. 1-(2-(2,2,2-Trifluoroethoxy)ethyl)-1H-pyrazolo[4,3-d]pyrimidines as potent phosphodiesterase 5 (PDE5) inhibitors (2010), Bioorg. Med. Chem. Lett., 20, 3125-3128.
[Taylor 2009] Taylor, J.; Baldo, O.B.; Storey, A.; Cartledge, J.; Eardley, I. Differences in side-effect duration and related bother levels between phosphodiesterase type 5 inhibitors (2009), BJU Int., 103, 1392-1395.
[Cortes-Gonzalez 2009] Cortes-Gonzalez, J.R.; Glina, S. Have phosphodiesterase-5 inhibitors changed the indications for penile implants? (2009), BJU Int., 103, 1518-1521.
[Matsumoto 2009] Matsumoto, S.; Hanai, T.; Uemura, H.; Levin, R.M. Effects of chronic treatment with vardenafil, a phosphodiesterase 5 inhibitor, on female rat bladder in a partial bladder outlet obstruction model (2009), BJU Int., 103, 987-990.
[Tamimi 2010] Tamimi, N.A.; Mincik, I.; Haughie, S.; Lamb, J.; Crossland, A.; Ellis, P. A placebo-controlled study investigating the efficacy and safety of the phosphodiesterase type 5 inhibitor UK-369,003 for the treatment of men with lower urinary tract symptoms associated with clinical benign prostatic hyperplasia (2010), BJU Int., 106, 674-680.
[Kim 2009] Kim, T.E.; Kim, B.H.; Kim, J.R.; Lim, K.S.; Hong, J.H.; Kim, K.P.; Kim, H.S.; Shin, S.G.; Jang, I.J.; Yu, K.S. Effect of food on the pharmacokinetics of the oral phosphodiesterase 5 inhibitor udenafil for the treatment of erectile dysfunction (2009), Br. J. Clin. Pharmacol., 68, 43-46.
[Murthy 2008b] Murthy, K.S. Contractile agonists attenuate cGMP levels by stimulating phosphorylation of cGMP-specific PDE5; an effect mediated by RhoA/PKC-dependent inhibition of protein phosphatase 1 (2008), Br. J. Pharmacol., 153, 1214-1224.
[Radovits 2009] Radovits, T.; Boemicke, T.; Koekeny, G.; Arif, R.; Loganathan, S.; Kecsan, K.; Korkmaz, S.; Barnucz, E.; Sandner, P.; Karck, M.; Szabo, G. The phosphodiesterase-5 inhibitor vardenafil improves cardiovascular dysfunction in experimental diabetes mellitus (2009), Br. J. Pharmacol., 156, 909-919.
[Schaefer 2009] Schaefer, S.; Ellinghaus, P.; Janssen, W.; Kramer, F.; Lustig, K.; Milting, H.; Kast, R.; Klein, M. Chronic inhibition of phosphodiesterase 5 does not prevent pressure-overload-induced right-ventricular remodelling (2009), Cardiovasc. Res., 82, 30-39.
[Dadvar 2009] Dadvar, P.; Kovanich, D.; Folkers, G.E.; Rumpel, K.; Raijmakers, R.; Heck, A.J. Phosphatidylethanolamine-binding proteins, including RKIP, exhibit affinity for phosphodiesterase-5 inhibitors (2009), ChemBioChem, 10, 2654-2662.
[Toque 2009] Toque, H.A.; Priviero, F.B.; Zemse, S.M.; Antunes, E.; Teixeira, C.E.; Webb, R.C. Effect of the phosphodiesterase 5 inhibitors sildenafil, tadalafil and vardenafil on rat anococcygeus muscle: functional and biochemical aspects (2009), Clin. Exp. Pharmacol. Physiol., 36, 358-366.
[Sun 2010] Sun, X.Z.; Li, Z.F.; Liu, Y.; Fang, P.; Li, M.X. Inhibition of cGMP phosphodiesterase 5 suppresses matrix metalloproteinase-2 production in pulmonary artery smooth muscles cells (2010), Clin. Exp. Pharmacol. Physiol., 37, 362-367.
[Gotshall 2009] Gotshall, R.W.; Hamilton, K.L.; Foreman, B.; van Patot, M.C.; Irwin, D.C. Glutaraldehyde-polymerized bovine hemoglobin and phosphodiesterase-5 inhibition (2009), Crit. Care Med., 37, 1988-1993.
[Kato 2009] Kato, N.; Mashita, Y.; Kato, S.; Mitsufuji, S.; Yoshikawa, T.; Takeuchi, K. Sildenafil, an inhibitor of phosphodiesterase subtype 5, prevents indomethacin-induced small-intestinal ulceration in rats via a NO/cGMP-dependent mechanism (2009), Digest. Dis. Sci., 54, 2346-2356.
[Laties 2009] Laties, A.M. Vision disorders and phosphodiesterase type 5 inhibitors: a review of the evidence to date (2009), Drug Saf., 32, 1-18.
[Barren 2009] Barren, B.; Gakhar, L.; Muradov, H.; Boyd, K.K.; Ramaswamy, S.; Artemyev, N.O. Structural basis of phosphodiesterase 6 inhibition by the C-terminal region of the gamma-subunit (2009), EMBO J., 28, 3613-3622.
[Liu 2008] Liu, C.Q.; Leung, F.P.; Lee, V.W.; Lau, C.W.; Yao, X.; Lu, L.; Huang, Y. Prevention of nitroglycerin tolerance in vitro by T0156, a selective phosphodiesterase type 5 inhibitor (2008), Eur. J. Pharmacol., 590, 250-254.
[Korkmaz 2009] Korkmaz, S.; Radovits, T.; Barnucz, E.; Neugebauer, P.; Arif, R.; Hirschberg, K.; Loganathan, S.; Seidel, B.; Karck, M.; Szabo, G. Dose-dependent effects of a selective phosphodiesterase-5-inhibitor on endothelial dysfunction induced by peroxynitrite in rat aorta (2009), Eur. J. Pharmacol., 615, 155-162.
[Sejima 2009] Sejima, H.; Tominaga, K.; Egawa, T.; Ikeda, M.; Shibuya, K.; Kameyama, N.; Yamauchi, A.; Shuto, H.; Kataoka, Y. Gender differences in tail-skin flushing induced by nitrates and phosphodiesterase type 5 inhibitors in a climacteric mouse model (2009), Eur. J. Pharmacol., 624, 66-70.
[Koehler 2009] Koehler, T.S.; McVary, K.T. The relationship between erectile dysfunction and lower urinary tract symptoms and the role of phosphodiesterase type 5 inhibitors (2009), Eur. Urol., 55, 38-48.
[Gur 2008] Gur, S.; Sikka, S.C.; Hellstrom, W.J. Novel phosphodiesterase-5 (PDE5) inhibitors in the alleviation of erectile dysfunction due to diabetes and ageing-induced oxidative stress (2008), Expert Opin. Investig. Drugs, 17, 855-864.
[Cheon 2009] Cheon, Y.K.; Cho, Y.D.; Moon, J.H.; Im, H.H.; Jung, Y.; Lee, J.S.; Lee, M.S.; Shim, C.S. Effects of vardenafil, a phosphodiesterase type-5 inhibitor, on sphincter of Oddi motility in patients with suspected biliary sphincter of Oddi dysfunction (2009), Gastrointest. Endosc., 69, 1111-1116.
[Speranza 2009] Speranza, L.; Franceschelli, S.; Pesce, M.; Vinciguerra, I.; De Lutiis, M.A.; Grilli, A.; Felaco, M.; Patruno, A. Phosphodiesterase type-5 inhibitor and oxidative stress (2009), Int. J. Immunopathol. Pharmacol., 21, 879-889.
[Das 2008] Das, A.; Xi, L.; Kukreja, R.C. Protein kinase G-dependent cardioprotective mechanism of phosphodiesterase-5 inhibition involves phosphorylation of ERK and GSK3beta (2008), J. Biol. Chem., 283, 29572-29585.
[Muradov 2009] Muradov, H.; Boyd, K.K.; Haeri, M.; Kerov, V.; Knox, B.E.; Artemyev, N.O. Characterization of human cone phosphodiesterase-6 ectopically expressed in Xenopus laevis rods (2009), J. Biol. Chem., 284, 32662-32669.
[Iseri 2009] Iseri, S.O.; Ersoy, Y.; Ercan, F.; Yuksel, M.; Atukeren, P.; Gumustas, K.; Alican, I. The effect of sildenafil, a phosphodiesterase-5 inhibitor, on acetic acid-induced colonic inflammation in the rat (2009), J. Gastroenterol. Hepatol., 24, 1142-1148.
[Botha 2009] Botha, P.; Parry, G.; Dark, J.H.; Macgowan, G.A. Acute hemodynamic effects of intravenous sildenafil citrate in congestive heart failure: comparison of phosphodiesterase type-3 and -5 inhibition (2009), J. Heart Lung Transplant., 28, 676-682.
[Okuyucu 2009] Okuyucu, S.; Guven, O.E.; Akoglu, E.; Ucar, E.; Dagli, S. Effect of phosphodiesterase-5 inhibitor on hearing (2009), J. Laryngol. Otol., 123, 718-722.
[Pifarre 2010] Pifarre, P.; Prado, J.; Giralt, M.; Molinero, A.; Hidalgo, J.; Garcia, A. Cyclic GMP phosphodiesterase inhibition alters the glial inflammatory response, reduces oxidative stress and cell death and increases angiogenesis following focal brain injury (2010), J. Neurochem., 112, 807-817.
[Zou 2008] Zou, P.; Hou, P.; Oh, S.S.; Ge, X.; Bloodworth, B.C.; Low, M.Y.; Koh, H.L. Identification of benzamidenafil, a new class of phosphodiesterase-5 inhibitor, as an adulterant in a dietary supplement (2008), J. Pharm. Biomed. Anal., 47, 255-259.
[Donato 2009] Donato, M.A.; Saraiva, K.L.; Soares e Silva, A.K.; Wanderley, M.I.; Peixoto, C.A. Follicle development and luteal cell morphology altered by phosphodiesterase-5 inhibitor (2009), Micron, 40, 845-850.
[Rybalkina 2010] Rybalkina, I.G.; Tang, X.B.; Rybalkin, S.D. Multiple affinity states of cGMP-specific phosphodiesterase for sildenafil inhibition defined by cGMP-dependent and cGMP-independent mechanisms (2010), Mol. Pharmacol., 77, 670-677.
[Li 2009] Li, M.; Sun, X.; Li, Z.; Liu, Y. Inhibition of cGMP phosphodiesterase 5 suppresses serotonin signalling in pulmonary artery smooth muscles cells (2009), Pharmacol. Res., 59, 312-318.
[Clark 2009] Clark, A.S.; Meerts, S.H.; Guarraci, F.A. Zaprinast, a phosphodiesterase type-5 inhibitor, alters paced mating behavior in female rats (2009), Physiol. Behav., 96, 289-293.
[Al-Shaiji 2009] Al-Shaiji, T.F.; Brock, G.B. Peyronie’s disease: evolving surgical management and the role of phosphodiesterase 5 inhibitors (2009), ScientificWorldJournal, 9, 822-845.
[Wang 2009] Wang, H.G.; Yan, X.Y.; Cai, Y.M.; Wang, H.G.; Chen, J.Y. The effect of phosphodiesterase isoenzyme 5 inhibitors on ureteropelvic junction obstruction in rabbits (2009), Urol. Int., 83, 316-322.
[Giachini 2011] Giachini, F.R.; Lima, V.V.; Carneiro, F.S.; Tostes, R.C.; Webb, R.C. Decreased cGMP level contributes to increased contraction in arteries from hypertensive rats: role of phosphodiesterase 1 (2011), Hypertension, 57, 655-663.
[Tosi 2011] Tosi, J.; Davis, R.J.; Wang, N.K.; Naumann, M.; Lin, C.S.; Tsang, S.H. shRNA knockdown of guanylate cyclase 2e or cyclic nucleotide gated channel alpha 1 increases photoreceptor survival in a cGMP phosphodiesterase mouse model of retinitis pigmentosa (2011), J. Cell. Mol. Med., 15, 1778-1787.
[Guo 2015] Guo, L.; Luo, L.; Ju, R.; Chen, C.; Zhu, L.; Li, J.; Yu, X.; Ye, C.; Zhang, D. Carboxyamidotriazole A novel inhibitor of both cAMP-phosphodiesterases and cGMP-phosphodiesterases (2015), Eur. J. Pharmacol., 746, 14-21 .
[Kay?k 2017] Kay?k, G.; Tuezuen, N.?.; Durdagi, S. Investigation of PDE5/PDE6 and PDE5/PDE11 selective potent tadalafil-like PDE5 inhibitors using combination of molecular modeling approaches, molecular fingerprint-based virtual screening protocols and structure-based pharmacophore development (2017), J. Enzyme Inhib. Med. Chem., 32, 311-330 .